Regulon: GatR regulon
Species: Escherichia coli K-12 MG1655
Database: RegulonDB 14.5
Description: "Galactitol regulator," GatR, negatively controls the expression of an operon involved in transport and catabolism of hexitol galactitol . The gatYZABCD operon is expressed constitutively due to an insertion of IS3E into the gatR gene . Currently, no DNA-binding sites for this regulator have been reported in the literature. As a member of the DeoR family, GatR features an N-terminal domain containing a putative helix-turn-helix motif .
Encoded by: gatR
Also called: GatR
Active forms: GatR
Regulator type: transcription factor
Targets: 6 genes (0 activated, 6 repressed, 0 both)
Site symmetry: inverted-repeat

Regulated transcription units and genes:
- gatYZABCD (promoter gatYp, sigma70): gatY, tagatose-1,6-bisphosphate aldolase 2; gatZ, D-tagatose 6-phosphate 4-epimerase 2; gatA, galactitol-specific PTS enzyme IIA component; gatB, galactitol-specific PTS enzyme IIB component; gatC, galactitol-specific PTS enzyme IIC component; gatD, galactitol-1-phosphate 5-dehydrogenase
    repressor; weak evidence (gene expression analysis). PMID 8955298, 7772602
